Enzyme: Transferred to 3.4.21.73
EC 3.4.21.31
Class: Hydrolases > Acting on peptide bonds (peptidases) > Serine endopeptidases

Comment
Transferred entry: urokinase. Now EC 3.4.21.73, u-plasminogen activator

History
EC 3.4.21.31 created 1972 as EC 3.4.99.26, transferred 1978 to EC 3.4.21.31, deleted 1992
